Organism: Metallosphaera sedula (strain ATCC 51363 / DSM 5348 / JCM 9185 / NBRC 15509 / TH2)

Member: Probable GTP 3',8-cyclase, gene moaA (Msed_1609), UniProt A4YH62, EC 4.1.99.22
  GTP + AH2 + S-adenosyl-L-methionine = (8S)-3',8-cyclo-7,8-dihydroguanosine 5'-triphosphate + 5'-deoxyadenosine + L-methionine + A + H(+) [RHEA:49576]
  Cofactors: [4Fe-4S] cluster
  Evidence for the pathway: by sequence model

Pathway: molybdopterin biosynthesis (cofactor biosynthesis) in Metallosphaera sedula (strain ATCC 51363 / DSM 5348 / JCM 9185 / NBRC 15509 / TH2).
